Molecular Mechanism of Xingnao Kaiqiao Pill for Perioperative Neurocognitive Disorder and Its Correlation With Immune and Inflammatory Signaling Pathways Based on Network Pharmacology and Molecular Docking
Molecular Mechanism of Xingnao Kaiqiao Pill for Perioperative Neurocognitive Disorder and Its Correlation With Immune and Inflammatory Signaling Pathways Based on Network Pharmacology and Molecular Docking. Weiwei Zhang, et al. Front Aging Neurosci. 2022;14:925072. PMC9384889, F6

The AGE-RAGE signaling pathway.

Text mining of the figure suggests these Mus musculus genes: st, Agt, Dao, ras
